A compound

Properties
  Formula: C7H7FO4
  Exact mass: 174.0328
  Mol weight: 174.13

Reactions
  2-Fluorobenzoate + NADH + H+ + Oxygen <=> this compound + NAD+ (R08101, EC 1.14.12.10)
  this compound <=> 3-Fluorocatechol (R08123, EC 1.3.1.-)

Pathways
  Fluorobenzoate degradation (map00364)
  Microbial metabolism in diverse environments (map01120)
  Degradation of aromatic compounds (map01220)

This compound is 6-Fluorocyclohexadiene-cis,cis-1,2-diol-1-carboxylate.
KEGG compound C16481

Cross-references
  PubChem: 47205777
  NIKKAJI: J2.802.687K
